Regulated operon: spoVFAB-asd-dapG-dapA
Species: Bacillus subtilis 168
Database: DBTBS 4.1

Genes; Synonyms; Direction; Genome position; function, COG ID and conserved groups, where given
spoVFA; dpaA; +; 1744367..1745260; COG0686E; spoVFA-BAC
spoVFB; dpaB; +; 1745263..1745865; COG0452H
asd; +; 1745991..1747031; COG0136E; asd-BAC asd-STA
dapG; lssD; +; 1747123..1748337; COG0527E
dapA; +; 1748368..1749240; COG0329EM; dapA-BAC x0966-BAC
Operon evidence: primer extension analysis of dapG and dapA; integrative plasmids
Reference: Chen NY, et al. (1993), Daniel RA & Errington J (1993)
Comments: Internal promoter in front of asd. Second proposed terminator was found in a different section of the genome.
Binding factor
Regulation; Location; Absolute position; Binding seq.(cis-element); Experimental evidence
SigK; Promoter; -40:+11; 1744274..1744324; TTTTATATTCACCGGTATTTCCTTTTGATCATAAGATGAAGGGGAGCTTAA
Chen NY, et al. (1993): PE Daniel RA & Errington J (1993): RG PE DB
SigA; Promoter; -41:+18; 1745895..1745953; AATTCGGTCATCACCCGCATATTCTATGGTAAAATAAAACGTAAAATCATAGTCAAATC
Chen NY, et al. (1993): PE
unknown; Promoter; -46:+10; 1745924..1745979; TAAAATAAAACGTAAAATCATAGTCAAATCAATTCAATGAAGCTGATTGGCGGAAG
Chen NY, et al. (1993): PE
Terminator sequence; Absolute position; Position from stop codon; Free energy [kcal/mol]
Downstream of
AAACGCGGTCATTCTCACATTCAGCTGAGTTTGACCGTTTCTTTTACATATT >>>>>>>>>>>> <<<<<<<<<<<<
dapA
